The Tetraspanin (Tetraspanin) Family (TC 8.A.40)

Transporter Classification Database family. Class 8: Accessory Factors Involved in Transport; subclass 8.A: Auxiliary transport proteins.

This 4TMS protein superfamily includes CD81 (TAPA-1; tetraspannin-28), a co-receptor of hepatitis C virus (HCV) in a heterodimer with SR-B1 (TC#9.B.39.1.3) (Cocquerel et al. 2003) as well as CD151 (Tetraspannin-24). Loss yields poor B-cell development and antibody deficiency (van Zelm et al. 2010). This protein functions in signal transmission. Defects are the cause of immunodeficiency common variable type 6 (CVID6) and prevent efficient antibody secretion. Tetraspanins regulate the trafficking and function of partner proteins that are required for the normal development and function of several organs, including, in humans, the eye, the kidney and the immune system (Charrin et al. 2014). Sperm-egg interaction and fusion would not happen in mammals without the interaction of tetraspanin superfamily members including protein CD81 (Jankovicova et al. 2016).

Tetraspanins may be involved in cell proliferation and motility. Defects of TSPAN7 in humans result in mental retardation, called x-linked type 58 (MRX58) (Hemler 2005). Orthologues of several human tetraspanins have been studied in other organisms (Yeh and Klesius 2012). One such protein, CD63, is involved in trafficking and transport regulation (Pols and Klumperman 2009). In addition (Susa et al. 2023):

• Tetraspanins regulate signal transduction by interacting with partner proteins belonging to different protein families, including extracellular enzymes, integrins, members of the immunoglobulin superfamily, and intracellular signaling proteins.

• Structures of full-length tetraspanins have revealed a common overall architecture, with a cone-shaped transmembrane (TM) domain containing an intramembrane binding pocket. This pocket can bind lipids, which appear to modulate tetraspanin function.

• Many tetraspanins are conformationally dynamic, existing in at least two states with distinct TM conformations and ectodomain orientations.

• The molecular association of a tetraspanin with its partner can be mediated through the large extracellular loop (EC2 domain) and/or the TM domain. The dependency for each region differs based on the bound partner (Susa et al. 2023).

TSPAN-13 specifically modulates the efficiency of coupling between voltage sensor activation and pore opening of the channel and accelerates the voltage-dependent activation and inactivation of Ba2+ currents through Cav2.2 (TC# 1.A.1.11.9). It may regulate Cav2.2 Ca2+ channel activity in defined synaptic membrane compartments and thereby influence transmitter release (Mallmann et al. 2013).

Disintegrin and metalloprotease 10 (ADAM10) is a ubiquitous transmembrane metalloprotease that cleaves the extracellular regions of over 40 different transmembrane target proteins, including Notch and amyloid precursor protein in humans (Haining et al. 2012). ADAM10 is essential for embryonic development and is also important in inflammation, cancer, and Alzheimer disease. ADAM10 is compartmentalized into membrane microdomains formed by tetraspanins, which comprise a superfamily of 33 transmembrane proteins in humans that regulate clustering and trafficking of certain other transmembrane ''partner'' proteins (Noy et al. 2016). This is achieved by specific tetraspanin-partner interactions. ADAM10 interacts with Tspan5, Tspan10, Tspan14, Tspan15, Tspan17, and Tspan33/Penumbra. These are members of the TspanC8 subgroup of tetraspanins, all six of which promote ADAM10 maturation (Jouannet et al. 2016). Different cell types express distinct repertoires of TspanC8 tetraspanins. Human umbilical vein endothelial cells express relatively high levels of Tspan14, the knockdown of which reduced ADAM10 surface expression and activity. Mouse erythrocytes express predominantly Tspan33, and ADAM10 expression was substantially reduced in the absence of this tetraspanin. In contrast, ADAM10 expression was normal on Tspan33-deficient mouse platelets in which Tspan14 is the major TspanC8 tetraspanin. TspanC8 tetraspanins are thus essential regulators of ADAM10 maturation and trafficking to the cell surface (Matthews et al. 2016). The biology of tetraspanins and how they interact with APP processing pathways have been reviewed (Seipold and Saftig 2016).

There are 33 mammalian tetraspanins, most of which interact with and regulate specific partner proteins within membrane nanodomains, some of which are described above. Tetraspanins appear to have a cone-shaped structure with a cholesterol-binding cavity, which may enable tetraspanins to undergo cholesterol-regulated conformational changes. The TspanC8 subgroup of tetraspanins, including Tspan5, 10, 14, 15, 17 and 33, regulate Adam10. Thus, TspanC8s are required for ADAM10 trafficking from the endoplasmic reticulum and its enzymatic maturation. Different TspanC8s localise ADAM10 to different subcellular localisations and may cause ADAM10 to adopt distinct conformations with cleavage of distinct substrates. Matthews et al. 2017 proposed that ADAM10 should be regarded as six different scissor proteins depending on its interacting TspanC8.

β-cell TSPAN-7 regulates Ca2+ handling and hormone secretion. Dickerson et al. 2020 found that TSPAN-7 reduces beta-cell glucose-stimulated Ca2+ entry, slows Ca2+ oscillation frequency, and decreases glucose-stimulated insulin secretion. TSPAN-7 controls β-cell function through a direct interaction with L-type voltage-dependent Ca2+ channels (CaV 1.2 and CaV 1.3), which reduces channel Ca2+ conductance. TSPAN-7 slows activation of CaV 1.2 and accelerates recovery from voltage-dependent inactivation; TSPAN-7 also slows CaV 1.3 inactivation kinetics. These findings strongly implicate TSPAN-7 as a key regulator in determining the setpoint of glucose-stimulated Ca(2+) influx and insulin secretion (Dickerson et al. 2020).